Congenital muscular dystrophies (CMD/MDC)
KEGG disease H00590
Category: Nervous system disease; Musculoskeletal disease

Congenital muscular dystrophies (CMDs) are a heterogeneous group of inherited disorders characterized by muscle weakness from birth and variable clinical manifestations of the eye and central nervous system. According to the disease mechanisms, the CMDs may be grouped as follows: defects in genes encoding for structural proteins of the basal membrane or extracellular matrix of the skeletal muscle fibers, which include collagen 6 genes, laminin alpha2 chain and integrin alpha7; defects in genes encoding for putative or demonstrated glycosyltransferases, which include POMT1, POMT2, POMGnT1, fukutin, fukutin-related protein (FKRP), Large, and ISPD; defects in ER and nuclear proteins, which are selenoprotein 1 and lamin A/C.

Genes:
* (ITGA7-deficient CMD) ITGA7 (integrin subunit alpha 7)
* (LMNA-deficient CMD) LMNA (lamin A/C)
* (MDCDC) TRIP4 (thyroid hormone receptor interactor 4)
* (MDCMC) CHKB (choline kinase beta)
* (MDCCAID) INPP5K (inositol polyphosphate-5-phosphatase K)
* (MDRP) BET1 (Bet1 golgi vesicular membrane trafficking protein)
* (MYOS) GOSR2 (golgi SNAP receptor complex member 2)

Pathways:
* Cytoskeleton in muscle cells (hsa04820)
* Integrin signaling (hsa04518)

Networks:
* Cytoskeleton in muscle cells (nt06539)
* Integrin signaling (nt06548)

Subgroups:
* Collagen VI related myopathies
* Merosin-deficient CMD (MDC1A)
* Muscular dystrophy-dystroglycanopathy type A
* Muscular dystrophy-dystroglycanopathy type B
* Muscular dystrophy-dystroglycanopathy type C
* Rigid spine syndrome (RSS)
* Integrin alpha7-deficient CMD
* LMNA-deficient CMD
* CMD with hyperlaxity (CMDH)
* CMD Davignon-Chauveau type (MDCDC)
* CMD megaconial type (MDCMC)
* CMD with cataracts and intellectual disability (MDCCAID)
* CMD with rapid progression (MDRP)
* CMD with or without seizures (MYOS)

Classification:
* Human diseases in ICD-11 classification > 08 Diseases of the nervous system > Diseases of neuromuscular junction or muscle > Primary disorders of muscles > 8C70  Muscular dystrophy
* Pathway-based classification of diseases > Cellular processes > nt06548  Integrin signaling
* Pathway-based classification of diseases > Cellular processes > nt06539  Cytoskeleton in muscle cells

Comment:
* Collagen VI related myopathies [DS:H01341] includes Ullrich CMD (UCMD).
* Muscular dystrophy-dystroglycanopathy type A [DS:H00120] includes Walker-Warburg syndrome (WWS), Muscle-eye-brain disease (MEB), and Fukuyama CMD (FCMD).
* Muscular dystrophy-dystroglycanopathy type B [DS:H01960] includes MDC1C and MDC1D.

Cross-references:
* ICD-11: 8C70.6
* MeSH: D009136
* OMIM: 613204 613205 617066 602541 617404 254100 620166

References:
* Muntoni F and Voit T. The congenital muscular dystrophies in 2004: a century of exciting progress. Neuromuscul Disord 14:635-49 (2004) doi:10.1016/j.nmd.2004.06.009
* Sparks SE and Escolar DM. Congenital muscular dystrophies. Handb Clin Neurol 101:47-79 (2011) doi:10.1016/B978-0-08-045031-5.00004-9
* Kang PB et al. Evidence-based guideline summary: evaluation, diagnosis, and management of congenital muscular dystrophy: Report of the Guideline Development Subcommittee of the American Academy of Neurology and the Practice Issues Review Panel of the  American Association of Neuromuscular & Electrodiagnostic Medicine. Neurology 84:1369-78 (2015) doi:10.1212/WNL.0000000000001416
* Hayashi YK et al. Mutations in the integrin alpha7 gene cause congenital myopathy. Nat Genet 19:94-7 (1998) PMID:9590299 [ITGA7]
* Kirschner J et al. p.S143F mutation in lamin A/C: a new phenotype combining myopathy and progeria. Ann Neurol 57:148-51 (2005) PMID:15622532 [LMNA]
* Davignon L et al. The transcription coactivator ASC-1 is a regulator of skeletal myogenesis, and its deficiency causes a novel form of congenital muscle disease. Hum Mol Genet 25:1559-73 (2016) PMID:27008887 [TRIP4]
* Mitsuhashi S et al. A congenital muscular dystrophy with mitochondrial structural abnormalities caused by defective de novo phosphatidylcholine biosynthesis. Am J Hum Genet 88:845-851 (2011) PMID:21665002 [CHKB]
* Wiessner M et al. Mutations in INPP5K, Encoding a Phosphoinositide 5-Phosphatase, Cause Congenital Muscular Dystrophy with Cataracts and Mild Cognitive Impairment. Am J Hum Genet 100:523-536 (2017) PMID:28190456 [INPP5K]
* Donkervoort S et al. BET1 variants establish impaired vesicular transport as a cause for muscular dystrophy with epilepsy. EMBO Mol Med 13:e13787 (2021) PMID:34779586 [MDRP]
* Henige H et al. Compound heterozygous variants in GOSR2 associated with congenital muscular dystrophy: A case report. Eur J Med Genet 64:104184 (2021) PMID:33639315 [MYOS]
